Recon3D: Miscellaneous
Organism: Homo sapiens
139 reactions and 126 genes.

reaction | equation | compartment | EC | gene rule | PMID
R_group_phosphotase_2: R group phosphotase 2 | R total 2 position + ATP + CoA -> Rtotal2coa c + AMP + Diphosphate | cytosol | - | - | -
R_group_phosphotase_3: R group phosphotase 3 | R total 3 position + ATP + CoA -> Rtotal3coa c + AMP + Diphosphate | cytosol | - | - | -
CATp: Catalase A  peroxisomal | 2 Hydrogen peroxide -> 2 H2O + O2 | peroxisome/glyoxysome | 1.11.1.21, 1.11.1.6 | CAT | -
HCO3Em: HCO3 equilibration reaction | CO2 + H2O -> H+ + Bicarbonate | mitochondria | 4.2.1.1 | CA5A or CA5B | -
PPA2: Inorganic triphosphatase | H2O + Inorganic triphosphate -> H+ + Phosphate + Diphosphate | cytosol | 3.6.1.25 | - | -
PPAer: Inorganic diphosphatase, endoplasmic reticulum | H2O + Diphosphate -> H+ + 2 Phosphate | endoplasmic reticulum | 3.6.1.1 | G6PC1 or G6PC3 or G6PC2 | -
PRDXl: Peroxidase (multiple substrates) | Hydrogen peroxide + Methanol -> Formaldehyde + 2 H2O | lysosome | 1.11.1.7, 1.11.1.21, 1.11.1.6 | MPO | -
TRDR2: Thioredoxin (ubiquinone 10) reductase (NADPH) | H+ + NADPH + Ubiquinone-10 -> NADP+ + Ubiquinol-10 | cytosol | - | TXNRD1 or TXNRD1 or TXNRD1 or TXNRD1 | -
r0016: Fe(II):oxygen oxidoreductase Porphyrin and chlorophyll metabolism EC:1.16.3.1 | 4 Fe2+ + 4 H+ + O2 -> 4 Iron (Fe3+) + 2 H2O | extracellular space | 1.16.3.1 | CP or (FTL and FTH1 and CP) or FTMT | -
r0242: Glycerone phosphate phosphohydrolase (alkaline optimum) EC:3.1.3.1 | Dihydroxyacetone phosphate + H2O <-> Dihydroxyacetone + Phosphate | extracellular space | 3.1.3.2, 3.1.3.1 | ALPL | -
r0246: Glycerol:NADP+ oxidoreductase Glycerolipid metabolism EC:1.1.1.72 EC:1.1.1.2 | Glycerol + NADP+ -> D-Glyceraldehyde + H+ + NADPH | mitochondria | 1.1.1.372, 1.1.1.72, 1.1.1.21, 1.1.1.2 | AKR1B1 or AKR1A1 | -
r0393: D-Glyceraldehyde:NAD+ oxidoreductase Glycerolipid metabolism EC:1.2.1.3 | D-Glyceraldehyde + H2O + NAD+ -> (R)-Glycerate + 2 H+ + NADH | mitochondria | 1.2.1.3 | ALDH3A2 or ALDH2 or ALDH1B1 or ALDH9A1 or ALDH7A1 | -
r0340: ATP:(R)-glycerate 3-phosphotransferase Glycine, serine and threonine metabolism EC:2.7.1.31 | ATP + (R)-Glycerate -> 3-Phospho-D-glycerate + ADP + H+ | mitochondria | 2.7.1.31 | GLYCTK | -
r0319: Propanoate:CoA ligase (AMP-forming) Propanoate metabolism EC:6.2.1.1 EC:6.2.1.17 | ATP + H+ + Propionate (n-C3:0) -> Propinol adenylate + Diphosphate | mitochondria | - | ACSS3 or ACSS2 or ACSS1 | -
r0221_1: Propinol Adenylate:Coa Ligase (AMP-Forming) | Propinol adenylate + CoA -> AMP + H+ + Propanoyl-CoA | mitochondria | - | ACSS3 or ACSS2 or ACSS1 | -
r0383: Pyruvate:[dihydrolipoyllysine-residue acetyltransferase]-lipoyllysine 2-oxidoreductase (decarboxylating, acceptor-acetylating) EC:1.2.4.1 | H+ + Lipoamide + Pyruvate -> S-Acetyldihydrolipoamide + CO2 | mitochondria | 1.2.4.1 | (PDHA1 and PDHB) or PDHA2 | -
r0555: Acetyl-CoA:enzyme N6-(dihydrolipoyl)lysine S-acetyltransferase Glycolysis / Gluconeogenesis / Alanine and aspartate metabolism / Pyruvate metabolism EC:2.3.1.12 | S-Acetyldihydrolipoamide + CoA -> Acetyl-CoA + Dihydrolipoamide | mitochondria | 2.3.1.168, 2.3.1.12 | DLAT | -
r0390_1: Isomaltose 6-Alpha-D-Glucanohydrolase | H2O + Isomaltose <-> 2 D-Glucose | extracellular space | - | SI | -
r0408: ATP:Sedoheptulose 7-phosphate 1-phosphotransferase EC:2.7.1.11 | ATP + Sedoheptulose 7-phosphate <-> Sedoheptulose 1,7-bisphosphate(4-) + ADP + H+ | cytosol | - | PFKL | -
r0407: Sedoheptulose 1,7-bisphosphate D-glyceraldehyde-3-phosphate-lyase Carbon fixation EC:4.1.2.13 | Sedoheptulose 1,7-bisphosphate(4-) <-> Dihydroxyacetone phosphate + D-Erythrose 4-phosphate | cytosol | - | ALDOC or ALDOB or ALDOA | -
r0409: UTP:Sedoheptulose 7-phosphate 1-phosphotransferase EC:2.7.1.11 | Sedoheptulose 7-phosphate + UTP <-> Sedoheptulose 1,7-bisphosphate(4-) + H+ + UDP | cytosol | - | PFKL | -
r0425: EC:1.1.1.42 | Isocitrate + NAD+ <-> Oxalatosuccinate(3-) + H+ + NADH | mitochondria | - | (IDH3G and IDH3B and IDH3A) or IDH1 or IDH2 | -
r0083: Oxalosuccinate:NADP+ oxidoreductase (decarboxylating) Citrate cycle (TCA cycle) EC:1.1.1.42 | Oxalatosuccinate(3-) + H+ -> 2-Oxoglutarate + CO2 | mitochondria | 1.1.1.42 | (IDH3G and IDH3B and IDH3A) or IDH1 or IDH2 | -
r0451: 2-Oxoadipate:lipoamde 2-oxidoreductase(decarboxylating and acceptor-succinylating) Lysine degradation EC:1.2.4.2 | 2 Oxoadipate + H+ + Lipoamide -> S-Glutaryldihydrolipoamide + CO2 | mitochondria | 1.2.4.2 | OGDH | -
r0557: Glutaryl-CoA:dihydrolipoamide S-succinyltransferase Lysine degradation EC:2.3.1.61 | S-Glutaryldihydrolipoamide + CoA -> Dihydrolipoamide + Glutaryl-CoA mitochondria | mitochondria | 2.3.1.61 | DLST | -
r0546: Phenylacetaldehyde:NAD+ oxidoreductase Phenylalanine metabolism / Styrene degradation EC:1.2.1.5 EC:1.2.1.39 | H2O + NAD+ + Phenylacetaldehyde -> 2 H+ + NADH + Phenylacetic acid | mitochondria | 1.2.1.5, 1.2.1.39 | ALDH3B1 or ALDH3A1 or ALDH3B2 or ALDH1A3 | -
r0558: Gentisate aldehyde:NAD+ oxidoreductase Tyrosine metabolism EC:1.2.1.29 | Gentisate aldehyde + H2O + NAD+ <-> 2,5-dihydroxybenzoate + 2 H+ + NADH | cytosol | 1.2.1.29, 1.2.3.1 | - | -
r0610: CTP:D-Tagatose 6-phosphate 1-phosphotransferase Galactose metabolism EC:2.7.1.11 | D-tagatofuranose 6-phosphate(2-) + CTP <-> D-tagatofuranose 1,6-bisphosphate(4-) + CDP + H+ | cytosol | - | PFKL | -
r0611: ITP:D-Tagatose 6-phosphate 1-phosphotransferase Galactose metabolism EC:2.7.1.11 | D-tagatofuranose 6-phosphate(2-) + ITP <-> D-tagatofuranose 1,6-bisphosphate(4-) + H+ + IDP | cytosol | - | PFKL | -
r0627: Galactosylglycerol galactohydrolase Galactose metabolism EC:3.2.1.22 EC:3.2.1.23 | Galactosylglycerol + H2O <-> D-Galactose + Glycerol | extracellular space | 3.2.1.22 | GLA | -
r0642: (S)-Methylmalonate semialdehyde:NAD+ oxidoreductase Valine, leucine and isoleucine degradation EC:1.2.1.3 | 2-Methyl-3-oxopropanoate + H2O + NAD+ <-> Methylmalonate + 2 H+ + NADH | cytosol | 1.2.1.3 | ALDH3A2 or ALDH2 or ALDH1B1 or ALDH9A1 or ALDH7A1 | -
r0648: (5-Glutamyl)-peptide:amino-acid 5-glutamyltransferase Cyanoamino acid metabolism EC:2.3.2.2 | L-3-Cyanoalanine + L-Glutamate + H+ -> Gamma-Glutamyl-beta-cyanoalanine + H2O | extracellular space | 2.3.2.2 | (GGT5 or GGT1 or GGTLC1 or GGT2P or LOC102724197 or GGT7 or GGT6) or ((GGT5 or GGT1 or GGTLC1 or GGT2P or LOC102724197 or GGT7 or GGT6) and GGTLC2) | -
r0670: (S)-3-Methyl-2-oxopentanoate:[dihydrolipoyllysine-residue (2-methylpropanoyl)transferase] lipoyllysine 2-oxidoreductase (decarboxylating, acceptor-2-methylpropanoylating) EC:1.2.4.4 | (S)-3-Methyl-2-oxopentanoate + H+ + Lipoamide -> S-(2-Methylbutanoyl)-dihydrolipoamide + CO2 | mitochondria | 1.2.4.4 | BCKDHA and BCKDHB and TMEM91 | -
r0604: (S)-2-methylbutanoyl-CoA:enzyme N6-(dihydrolipoyl)lysine S-(2-methylbutanoyl)transferase Valine, leucine and isoleucine degradation EC:2.3.1.168 | S-(2-Methylbutanoyl)-dihydrolipoamide + CoA -> 2-Methylbutanoyl-CoA + Dihydrolipoamide | mitochondria | 2.3.1.168 | DBT | -
r0716_1: (S)-3-Hydroxyhexadecanoyl Coenzyme A Hydro-Lyase | H2O + Trans-Hexadec-2-enoyl-CoA -> 3S-Hydroxyhexadecanoyl Coenzyme A | mitochondria | - | HADHA and EHHADH and ECHS1 | -
r0737: 3-Ketolactose galactohydrolase Galactose metabolism EC:3.2.1.23 | 3-Ketolactose + H2O -> 3-Keto-beta-D-galactose + D-Glucose | extracellular space | 3.2.1.23 | GLB1 | -
r0755: 3-Methoxy-4-hydroxyphenylacetaldehyde:NADP+ oxidoreductase Tyrosine metabolism EC:1.2.1.5 | 3-Methoxy-4-hydroxyphenylacetaldehyde + H2O + NADP+ -> 2 H+ + Homovanillate + NADPH | mitochondria | - | ALDH3B1 or ALDH3A1 or ALDH3B2 or ALDH1A3 | -
r0754: 3-Methoxy-4-hydroxyphenylacetaldehyde:NAD+ oxidoreductase Tyrosine metabolism EC:1.2.1.5 | 3-Methoxy-4-hydroxyphenylacetaldehyde + H2O + NAD+ <-> 2 H+ + Homovanillate + NADH | mitochondria | 1.2.1.5 | ALDH3B1 or ALDH3A1 or ALDH3B2 or ALDH1A3 | -
r0756: 3-Methoxy-4-hydroxyphenylglycolaldehyde:NAD+ oxidoreductase Tyrosine metabolism EC:1.2.1.5 | 3-Methoxy-4-hydroxyphenylglycolaldehyde + H2O + NAD+ <-> 3-Methoxy-4-hydroxymandelate + 2 H+ + NADH | mitochondria | 1.2.1.5 | ALDH3B1 or ALDH3A1 or ALDH3B2 or ALDH1A3 | -
r0774: Uroporphyrinogen I carboxy-lyase Porphyrin and chlorophyll metabolism EC:4.1.1.37 | Uroporphyrinogen I(8-) + 4 H+ <-> 4 CO2 + Coproporphyrinogen I | extracellular space | - | UROD | -
r1134: Methylsterol Monooxygenase | 4 4 dimethylzymosterol + H+ + NADPH + 2 O2 -> 4 Methylzymosterol intermediate 1 + 2 H2O + NADP+ | endoplasmic reticulum | - | - | -
r1392: Amylo-1,6-glucosidase, 4-alpha-glucanotransferase EC:3.2.1.33 | D-Glucose + Glycogen, structure 3 (glycogenin-7[1,4-Glc]) -> Glycogenin-G7G1 + H2O | cytosol | - | AGL | -
r1391: Amylo-1,6-glucosidase, 4-alpha-glucanotransferase EC:2.4.1.25 | Glycogenin-G7G1 -> Phosphorylase-limit dextrin (glycogenin-1,6{4[1,4-Glc], 4[1,4-Glc]}) | cytosol | - | AGL | -
HCO3Ee: HCO3 equilibration reaction, extracellular | CO2 + H2O <-> H+ + Bicarbonate | extracellular space | 4.2.1.1 | CA12 or CA2 or CA9 or CA14 or CA6 or CA1 or CA4 or CA7 or CA8 or CA13 | -
RE1050E: Peroxidase | 2 Cyanosulfurous Acid Anion + 3 Hydrogen peroxide -> 2 Cyanate + 2 H2O + 6 H+ + 2 Sulfite | extracellular space | - | LPO | -
CYANSTm: Cyanide sulfurtransferase, mitochondrial | Hydrogen cyanide + Thiosulfate <-> H+ + Sulfite + Thiocyanate | mitochondria | 2.8.1.1 | TST | -
RE2127C: Catechol O-Methyltransferase | S-Adenosyl-L-methionine + N-Benzoylglycine -> O-methylhippurate + S-Adenosyl-L-homocysteine + H+ | cytosol | - | - | -
BANDMT: Band membrane protein-methyltransferase | S-Adenosyl-L-methionine + Band membrane protein (universal, erythrocyte -> 2.1,3,4.1) <-> S-Adenosyl-L-homocysteine + Band membrane protein (methylated, universal, erythrocyte -> 2.1,3,4.1) + H+ | cytosol | - | - | -
RE2273E: Carboxypeptidase A | Neuromedin N + H2O <-> Neuromedin N (1-4) + L-Leucine | extracellular space | - | CPA1 or CPA2 or CPA6 or CPA5 | -
RE2269E: Chymase | Kinetensin; Ile-Ala-Arg-Arg-His-Pro-Tyr-Phe-Leu + 2 H2O <-> Kinetensin 1-7 + L-Leucine + L-Phenylalanine | extracellular space | - | CMA1 | -
RE2270E: Carboxypeptidase A | Kinetensin; Ile-Ala-Arg-Arg-His-Pro-Tyr-Phe-Leu + H2O <-> Kinetensin 1-8 + L-Leucine | extracellular space | - | CPA1 or CPA2 or CPA6 or CPA5 | -
RE2304E: Tryptase | Kinetensin; Ile-Ala-Arg-Arg-His-Pro-Tyr-Phe-Leu + 2 H2O <-> Kinetensin 1-3 + Kinetensin 4-8 + L-Leucine | extracellular space | - | TPSAB1 or TPSB2 or TPSD1 | -
RE0938E: RE0938 | Apelin-13 + H2O <-> Apelin (1-12) + L-Phenylalanine | extracellular space | - | ACE2 | -
RE2445E: Peptidyl-Dipeptidase A | N-acetyl-seryl-aspartyl-lysyl-proline + H2O <-> N-acetyl-seryl-aspartate + Lysyl-proline | extracellular space | - | ACE or ACE2 | -
RE2526C: NADPH:Quinone Reductase | Dopaminochrome + H+ + NADPH <-> Leukoaminochrome + NADP+ | cytosol | - | - | -
HCO3E: HCO3 equilibration reaction | CO2 + H2O <-> H+ + Bicarbonate | cytosol | 4.2.1.1 | CA3 or CA12 or CA13 or CA4 or CA7 or CA14 or CA7 or CA12 or CA1 or CA9 or CA2 or CA6 | -
r0318: Propanoate:CoA ligase (AMP-forming) Propanoate metabolism EC:6.2.1.1 EC:6.2.1.17 | ATP + H+ + Propionate (n-C3:0) -> Propinol adenylate + Diphosphate | cytosol | - | ACSS3 or ACSS2 or ACSS1 | -
r0220_1: Propinol Adenylate:Coa Ligase (AMP-Forming) Ec:6.2.1.17 Ec:6.2.1.1 | Propinol adenylate + CoA -> AMP + H+ + Propanoyl-CoA | cytosol | - | ACSS3 or ACSS2 or ACSS1 | -
r0422: Isocitrate:NADP+ oxidoreductase (decarboxylating) Citrate cycle (TCA cycle) EC:1.1.1.42 | Isocitrate + NADP+ <-> Oxalatosuccinate(3-) + H+ + NADPH | cytosol | 1.1.1.42 | IDH1 or IDH2 | -
r0082: Oxalosuccinate:NADP+ oxidoreductase (decarboxylating) Citrate cycle (TCA cycle) EC:1.1.1.42 | Oxalatosuccinate(3-) + H+ -> 2-Oxoglutarate + CO2 | cytosol | 1.1.1.42 | IDH1 | -
OAADC: Oxaloacetate decarboxylase | H+ + Oxaloacetate -> CO2 + Pyruvate | cytosol | 4.1.1.3, 1.1.1.38, 1.1.1.40 | - | -
GLYALDDr: D-Glyceraldehyde dehydrogenase | D-Glyceraldehyde + H2O + NAD+ <-> (R)-Glycerate + 2 H+ + NADH | cytosol | 1.2.1.3 | ALDH3A2 or ALDH2 or ALDH1B1 or ALDH9A1 or ALDH7A1 | -
GLYCK: Glycerate kinase | ATP + (R)-Glycerate -> 3-Phospho-D-glycerate + ADP + H+ | cytosol | 2.7.1.31 | GLYCTK | -
HMR_8643: Carboxylesterase | Cocaine + H2O -> Benzoate + Ecgonine methyl ester + H+ | cytosol | - | CES5A or CES3 or CES2 or CES1 | -
HMR_9561: HMR 9561 | Retinyl Palmitate + H2O -> Hexadecanoate (n-C16:0) + All-trans-Retinol | extracellular space | - | CLPS | -
R_group_phosphotase_1: R group phosphotase 1 | Rtotal c + ATP + CoA -> Rtotalcoa c + AMP + Diphosphate | cytosol | - | - | -
DPPS: Decaprenyl synthase | Farnesyl diphosphate + 7 Isopentenyl diphosphate -> All trans Decaprenyl diphosphate + 7 Diphosphate | cytosol | 2.5.1.91 | - | -
RE2154C: 3Alpha-Hydroxysteroid 3-Dehydrogenase (Si-Specific) | 5alpha-Pregnane-3,20-dione + H+ + NADH <-> Allopregnanolone + NAD+ | cytosol | 1.1 | - | -
RE2155C: Steroid 21-Monooxygenase | Allopregnanolone + H+ + NADH + O2 -> 21-hydroxyallopregnanolone + H2O + NAD+ | cytosol | - | - | -
RE2514E: Peroxidase | Hypochlorous acid + H+ + Nitrite <-> Nitryl chloride + H2O | extracellular space | - | LPO | -
RE2541E: Beta-Glucuronidase | Gama-CEHC-glucuronide + H2O <-> Gama-carboxyethyl-hydroxychroman + D-Glucuronate + H+ | extracellular space | - | KL | -
RE3381E: Beta-Glucuronidase | Alpha-CEHC-glucuronide + H2O <-> 3'-carboxy-alpha-chromanol + D-Glucuronate + H+ | extracellular space | - | KL | -
RE1860E: 2',3'-Cyclic-Nucleotide 3'-Phosphodiesterase | 2',3'-Cyclic UMP + H2O <-> 3 UMP + H+ | extracellular space | 3.1.4.16 | CNP | -
PCSF: P-Cresol Sulfate Formation from P-Cresol | 3'-Phosphoadenylyl sulfate + P-Cresol -> Adenosine 3',5'-bisphosphate + P-Cresol Sulfate | cytosol | - | SULT1A1 | -
S2L2N2M2Mtl: Transport of De-Fuc Form of Pa6, Lysosomal | De-Fuc form of PA6 (w/o peptide linkage) [cytosol] <-> De-Fuc form of PA6 (w/o peptide linkage) [lysosome] | several | - | - | -
ALCD1: Alcohol dehydrogenase (methanol) | Methanol + NAD+ <-> Formaldehyde + H+ + NADH | cytosol | 1.1.1.244 | ADH1A or ADH7 or ADH6 or (ADH1B and ADH1A) or (ADH1B and ADH1C) or ADH5 or ADH4 or (ADH1C and ADH1A) or ADH1B or ADHFE1 or PTGR3 or ADH1C or PTGR3 | -
FldAct: Fldact | Formaldehyde + 5,6,7,8-Tetrahydrofolate -> H2O + 5,10-Methylenetetrahydrofolate | cytosol | - | - | -
r1377: S-(hydroxymethyl)glutathione synthase Methane metabolism EC:4.4.1.22 | Formaldehyde + Reduced glutathione <-> S-(hydroxymethyl)glutathione(1-) | cytosol | - | - | -
r1378: S-(hydroxymethyl)glutathione dehydrogenase Methane metabolism EC:1.1.1.284 | S-(hydroxymethyl)glutathione(1-) + NAD+ <-> S-Formylglutathione + H+ + NADH | cytosol | - | ADH5 | -
HMR_5409: HMR 5409 | Carbonic acid -> H+ + Bicarbonate | extracellular space | - | - | -
PPAn: Inorganic diphosphatase, nuclear | H2O + Diphosphate -> H+ + 2 Phosphate | nucleus | 3.6.1.1 | - | -
PRDX: Peroxidase (multiple substrates) | Hydrogen peroxide + Methanol -> Formaldehyde + 2 H2O | cytosol | 1.11.1.7, 1.11.1.21, 1.11.1.6 | EPX or PRDX6 | -
TRDR3: Thioredoxin (ubiquinone 10) reductase (NADH) | H+ + NADH + Ubiquinone-10 -> NAD+ + Ubiquinol-10 | cytosol | - | TXNRD1 or TXNRD1 or TXNRD1 or TXNRD1 | -
r0097: Acetate:CoA ligase (AMP-forming) Pyruvate metabolism EC:6.2.1.1 | Acetate + ATP + H+ -> Acetyl adenylate + Diphosphate | cytosol | 6.2.1.1 | ACSS2 or ACSS1 | -
r0068: Acetyl adenylate:CoA ligase (AMP-forming) Pyruvate metabolism EC:6.2.1.1 | Acetyl adenylate + CoA -> Acetyl-CoA + AMP + H+ | cytosol | 6.2.1.1 | ACSS2 or ACSS1 | -
r0196: Succinyl Coenzyme A:Glycine C-Succinyl-Transferase (Decarboxylating) | Glycine + Succinyl-CoA <-> 2-Amino-3-Oxoadipate + CoA | mitochondria | - | ALAS1 or ALAS2 | -
r0517: Succinyl Coenzyme A:Glycine C-Succinyl-Transferase (Decarboxylating) | 2-Amino-3-Oxoadipate + H+ <-> 5-Amino-4-oxopentanoate + CO2 | mitochondria | - | ALAS1 or ALAS2 | -
r0317: Citrate hydro-lyase Citrate cycle (TCA cycle) / Glyoxylate and dicarboxylate metabolism EC:4.2.1.4 | Citrate <-> Cis-aconitate(3-); (1Z)-prop-1-ene-1,2,3-tricarboxylat + H2O | mitochondria | - | ACO2 or ACO1 | -
r0380: Lactose 6-phosphate galactohydrolase Galactose metabolism EC:3.2.1.23 | Lactose-6P + H2O -> Lactose + Phosphate | extracellular space | - | GLB1 | -
r0385: 3-methyl-2-oxobutanoate:[dihydrolipoyllysine-residue (2-methylpropanoyl)transferase] lipoyllysine 2-oxidoreductase (decarboxylating, acceptor-2-methylpropanoylating) EC:1.2.4.4 | 3-Methyl-2-oxobutanoate + H+ + Lipoamide -> S-(2-Methylpropanoyl)-dihydrolipoamide + CO2 | mitochondria | 1.2.4.4 | BCKDHA and BCKDHB and TMEM91 | -
r0386: 4-methyl-2-oxopentanoate:[dihydrolipoyllysine-residue (2-methylpropanoyl)transferase] lipoyllysine 2-oxidoreductase (decarboxylating, acceptor-2-methylpropanoylating) EC:1.2.4.4 | 4-Methyl-2-oxopentanoate + H+ + Lipoamide -> S-(3-Methylbutanoyl)-dihydrolipoamide + CO2 | mitochondria | 1.2.4.4 | BCKDHA and BCKDHB and TMEM91 | -
r0656: 3-methylbutanoyl-CoA:enzyme N6-(dihydrolipoyl)lysine S-(3-methylbutanoyl)transferase Valine, leucine and isoleucine degradation EC:2.3.1.168 | S-(3-Methylbutanoyl)-dihydrolipoamide + CoA -> Dihydrolipoamide + Isovaleryl-CoA | mitochondria | 2.3.1.168 | DBT | -
r0423: Isocitrate:NADP+ oxidoreductase (decarboxylating) Citrate cycle (TCA cycle) EC:1.1.1.42 | Isocitrate + NADP+ -> Oxalatosuccinate(3-) + H+ + NADPH | mitochondria | 1.1.1.42 | IDH1 or IDH2 | -
r0424: Isocitrate:NADP+ oxidoreductase (decarboxylating) Citrate cycle (TCA cycle) EC:1.1.1.42 | Isocitrate + NADP+ <-> Oxalatosuccinate(3-) + H+ + NADPH | peroxisome/glyoxysome | 1.1.1.42 | IDH1 or IDH2 | -
r0084: Oxalosuccinate:NADP+ oxidoreductase (decarboxylating) Citrate cycle (TCA cycle) EC:1.1.1.42 | Oxalatosuccinate(3-) + H+ -> 2-Oxoglutarate + CO2 | peroxisome/glyoxysome | 1.1.1.42 | IDH1 or IDH2 | -
r0426: Isocitrate hydro-lyase Citrate cycle (TCA cycle) / Glyoxylate and dicarboxylate metabolism EC:4.2.1.3 | Isocitrate -> Cis-aconitate(3-); (1Z)-prop-1-ene-1,2,3-tricarboxylat + H2O | mitochondria | - | ACO2 or ACO1 | -
r0548: Aldehyde:NADP+ oxidoreductase Phenylalanine metabolism EC:1.2.1.5 | H2O + NADP+ + Phenylacetaldehyde -> 2 H+ + NADPH + Phenylacetic acid | mitochondria | 1.2.1.19, 1.2.1.5 | ALDH3B1 or ALDH3A1 or ALDH3B2 or ALDH1A3 | -
r0587: 4-Nitrophenyl phosphate phosphohydrolase gamma-Hexachlorocyclohexane degradation EC:3.1.3.2 EC:3.1.3.41 EC:3.1.3.1 | 4-nitrophenyl phosphate(2-) + H2O <-> 4-Nitrophenol + Phosphate | extracellular space | - | ALPL | -
r0649_1: (5-Glutamyl)-Peptide:Amino-Acid 5-Glutamyltransferase Cyanoamino Acid Metabolism | L-3-Cyanoalanine + L-Glutamate + 2 H+ -> Gamma-Glutamyl-3-aminopropiononitrile + CO2 + H2O | extracellular space | - | (GGT5 or GGT1 or GGTLC1 or GGT2P or LOC102724197 or GGT7 or GGT6) or ((GGT5 or GGT1 or GGTLC1 or GGT2P or LOC102724197 or GGT7 or GGT6) and GGTLC2) | -
r0707: 2-Amino-4-hydroxy-6-(erythro-1,2,3-trihydroxypropyl) dihydropteridine triphosphate phosphohydrolase (alkaline optimum) Folate biosynthesis EC:3.1.3.1 | 2-Amino-4-hydroxy-6-(erythro-1,2,3-trihydroxypropyl)dihydropteridine triphosphate + 3 H2O <-> Dihydroneopterin + 2 H+ + 3 Phosphate | extracellular space | 3.1.3.1 | ALPL | -
r0752: 3,4-Dihydroxymandelaldehyde:NAD+ oxidoreductase Tyrosine metabolism EC:1.2.1.5 | 3,4-Dihydroxymandelaldehyde + H2O + NAD+ <-> 3,4-Dihydroxymandelate + 2 H+ + NADH | mitochondria | 1.2.1.5 | ALDH3B1 or ALDH3A1 or ALDH3B2 or ALDH1A3 | -
r0753: 3,4-Dihydroxymandelaldehyde:NADP+ oxidoreductase Tyrosine metabolism EC:1.2.1.5 | 3,4-Dihydroxymandelaldehyde + H2O + NADP+ -> 3,4-Dihydroxymandelate + 2 H+ + NADPH | mitochondria | 1.2.1.5 | ALDH3B1 or ALDH3A1 or ALDH3B2 or ALDH1A3 | -
r0757: 3-Methoxy-4-hydroxyphenylglycolaldehyde:NADP+ oxidoreductase Tyrosine metabolism EC:1.2.1.5 | 3-Methoxy-4-hydroxyphenylglycolaldehyde + H2O + NADP+ -> 3-Methoxy-4-hydroxymandelate + 2 H+ + NADPH | mitochondria | 1.2.1.5 | ALDH3B1 or ALDH3A1 or ALDH3B2 or ALDH1A3 | -
r0779: 3-Hydroxy-2-Methylpropanoyl Coenzyme A Hydrolase | 3-Hydroxyisobutyryl Coenzyme A + H2O -> 3-Hydroxy-2-methylpropanoate + CoA + H+ | mitochondria | - | HIBCH | -
r0795: Spontaneous reaction | Hydroxidodioxidosulfidosulfate(1-) + H2O -> Hydrosulfide + 2 H+ + Sulfate | cytosol | - | - | -
r1109: Citrate oxaloacetate-lyase ((pro-3S)-CH2COO- -->acetate) Citrate cycle (TCA cycle) EC:4.1.3.6 | Citrate -> Acetate + Oxaloacetate | mitochondria | 4.1.3.6 | - | -
r1135: Hydroxysteroid (17-Beta) Dehydrogenase 7 | 4 Methylzymosterol intermediate 2 + 3 H+ + NADP+ <-> 4Alpha-Methylzymosterol + NADPH | endoplasmic reticulum | - | HSD17B7 | -
r1411: D-Galactosyl-N-acetyl-D-galactosaminyl-(N-acetylneuraminyl)-D- galactosyl-D-glucosylceramide galactohydrolase EC:3.2.1.23 | GM1-pool + H2O -> GM2-pool + D-Galactose | extracellular space | - | GLB1 | -
r1446: Acyl-CoA Oxidase | Butanoyl-CoA + Ubiquinone-10 -> Crotonoyl-CoA + Ubiquinol-10 | mitochondria | - | ACOX3 or ACOX1 | -
RE0936E: RE0936 | Beta-casomorphin + H2O <-> Beta-casomorphin (1-6) + L-Isoleucine | extracellular space | - | ACE2 | -
RE0937E: RE0937 | Neocasomorphin + H2O <-> Neocasomorphin (1-5) + L-Isoleucine | extracellular space | - | ACE2 | -
HMR_9801: GTP:5-Hydroxy-L-Lysine O-Phosphotransferase | GTP + Procollagen 5-hydroxy-L-lysine <-> 5-Phosphonooxy-L-Lysine + GDP | cytosol | - | HYKK | -
HMR_9807: 5-Phosphonooxy-L-Lysine Phospho-Lyase | 5-Phosphonooxy-L-Lysine + H2O -> L 2 Aminoadipate 6 semialdehyde + Ammonium + Phosphate | cytosol | - | PHYKPL | -
r0023: NADH:Ferricytochrome-B5 Oxidoreductase | 2 Ferricytochrome B5 + NADH -> 2 Ferrocytochrome B5 + H+ + NAD+ | cytosol | - | CYB5R3 or CYB5R1 or CYB5R2 | -
r0511: Steroyl Coenzyme A, Hydrogen-Donor:Oxygen Oxidoreductase Polyunsaturated Fatty Acid Biosynthesis | 2 Ferrocytochrome B5 + 2 H+ + O2 + Stearoyl-CoA (n-C18:0CoA) -> 2 Ferricytochrome B5 + 2 H2O + Octadecenoyl-CoA (n-C18:1CoA) | cytosol | - | SCD or SCD5 | -
r0510: Steroyl Coenzyme A, Hydrogen-Donor:Oxygen Oxidoreductase Polyunsaturated Fatty Acid Biosynthesis | 2 Ferrocytochrome B5 + 2 H+ + O2 + Palmitoyl-CoA (n-C16:0CoA) -> 2 Ferricytochrome B5 + 2 H2O + Hexadecenoyl-CoA (n-C16:1CoA) | cytosol | - | SCD or SCD5 | -
r0465_1: L-Histidine:4-Aminobutanoate Ligase (AMP-Forming) | 4-Aminobutanoate + ATP + L-Histidine -> Homocarnosine + AMP + 2 H+ + Diphosphate | cytosol | - | CARNS1 | -
r0466_1: Alpha-Aminobutyryl Histidine Hydrolase | Homocarnosine + H2O + H+ -> 4-Aminobutanoate + L-Histidine | cytosol | - | - | -
r1164: EC:2.3.1.26 | Chsterol c + Palmitoyl-CoA (n-C16:0CoA) -> Cholesterol-ester-palm + CoA | endoplasmic reticulum | - | SOAT1 or SOAT2 | -
r1172: EC:3.1.1.13 | Cholesterol-ester-palm + H2O -> Chsterol c + H+ + Hexadecanoate (n-C16:0) | endoplasmic reticulum | - | LIPA or CEL | -
r1167: EC:2.3.1.26 | Chsterol c + Octadecenoyl-CoA (n-C18:1CoA) -> Cholesterol-ester-ol + CoA | endoplasmic reticulum | - | SOAT1 or SOAT2 | -
r1177: EC:3.1.1.13 | Cholesterol-ester-ol + H2O -> Chsterol c + H+ + Octadecenoate (n-C18:1) | endoplasmic reticulum | - | LIPA or CEL | -
r1170: EC:2.3.1.26 | Chsterol c + Gamma-linolenoyl-CoA -> Cholesterol-ester-gla + CoA | endoplasmic reticulum | - | SOAT1 or SOAT2 | -
r1182: EC:3.1.1.13 | Cholesterol-ester-gla + H2O -> Chsterol c + H+ + Gamma-linolenic acid | endoplasmic reticulum | - | LIPA or CEL | -
r1165: EC:2.3.1.26 | Chsterol c + Trans-Hexadec-2-enoyl-CoA -> Cholesterol-ester-palmn + CoA | endoplasmic reticulum | - | SOAT1 or SOAT2 | -
r1174: EC:3.1.1.13 | Cholesterol-ester-palmn + H2O -> Chsterol c + H+ + Hexadecenoate (n-C16:1) | endoplasmic reticulum | - | LIPA or CEL | -
r1166: Sterol O-Acyltransferase | Chsterol c + Stearoyl-CoA (n-C18:0CoA) -> Cholest-5-En-3Beta-Yl Octadecanoate + CoA | endoplasmic reticulum | - | SOAT1 or SOAT2 | -
r1175: Sterol Esterase | Cholest-5-En-3Beta-Yl Octadecanoate + H2O -> Chsterol c + H+ + Octadecanoate (n-C18:0) | endoplasmic reticulum | - | LIPA or CEL | -
r1168: EC:2.3.1.26 | Chsterol c + Linoleic coenzyme A -> Cholesterol-ester-lin + CoA | endoplasmic reticulum | - | SOAT1 or SOAT2 | -
r1179: EC:3.1.1.13 | Cholesterol-ester-lin + H2O -> Chsterol c + H+ + Linoleic acid (all cis C18:2) n-6 | endoplasmic reticulum | - | LIPA or CEL | -
r1169: EC:2.3.1.26 | Chsterol c + Gamma-linolenoyl-CoA -> Cholesterol-ester-ala + CoA | endoplasmic reticulum | - | SOAT1 or SOAT2 | -
r1181: EC:3.1.1.13 | Cholesterol-ester-ala + H2O -> Chsterol c + H+ + Alpha-Linolenic acid, C18:3, n-3 | endoplasmic reticulum | - | LIPA or CEL | -
r1171: EC:2.3.1.26 | C20:4-CoA + Chsterol c -> Cholesterol-ester-arach + CoA | endoplasmic reticulum | - | SOAT1 or SOAT2 | -
r1183: EC:3.1.1.13 | Cholesterol-ester-arach + H2O -> Arachidonic acid + Chsterol c + H+ | endoplasmic reticulum | - | LIPA or CEL | -
RE2405C: Glucuronosyltransferase | Gama-carboxyethyl-hydroxychroman + UDP-D-glucuronate -> Gama-CEHC-glucuronide + UDP | cytosol | - | UGT1A1 | -
RE2541C: Beta-Glucuronidase | Gama-CEHC-glucuronide + H2O <-> Gama-carboxyethyl-hydroxychroman + D-Glucuronate + H+ | cytosol | - | KL | -
RE3381C: Beta-Glucuronidase | Alpha-CEHC-glucuronide + H2O <-> 3'-carboxy-alpha-chromanol + D-Glucuronate + H+ | cytosol | - | KL | -
RE2404C: Glucuronosyltransferase | 3'-carboxy-alpha-chromanol + UDP-D-glucuronate -> Alpha-CEHC-glucuronide + UDP | cytosol | - | UGT1A1 | -
GULND: Gulonate dehydrogenase | D-Glucuronate + H+ + NADPH <-> L-gulonate + NADP+ | cytosol | 1.1.1.19, 1.1.1.2 | AKR1A1 | -

Genes: CAT, CA5A, CA5B, G6PC1, G6PC3, G6PC2, MPO, TXNRD1, CP, FTL, FTH1, FTMT, CYB5R3, CYB5R1, CYB5R2, IDH3G, IDH3B, IDH3A, IDH1, IDH2, ALPL, AKR1B1, AKR1A1, ACSS3, ACSS2, ACSS1, PDHA1, PDHB, PDHA2, SI, ALDOC, ALDOB, ALDOA, PFKL, OGDH, CARNS1, SCD, SCD5, ALDH3B1, ALDH3A1, ALDH3B2, ALDH1A3, DLST, GLA, ALDH3A2, ALDH2, ALDH1B1, ALDH9A1, ALDH7A1, GGT5, GGT1, GGTLC1, GGT2P, LOC102724197, GGT7, GGT6, GGTLC2, DBT, BCKDHA, BCKDHB, TMEM91, HADHA, EHHADH, ECHS1, GLB1, UROD, SOAT1, SOAT2, LIPA, CEL, ADH5, AGL, CA12, CA2, CA9, CA14, CA6, CA1, CA4, CA7, CA8, CA13, LPO, TST, CPA1, CPA2, CPA6, CPA5, UGT1A1, ACE, ACE2, KL, CA3, CES5A, CES3, CES2, CES1, CLPS, PHYKPL, CMA1, TPSAB1, TPSB2, TPSD1, CNP, SULT1A1, ADH1A, ADH7, ADH6, ADH1B, ADH1C, ADH4, ADHFE1, PTGR3, GLYCTK, EPX, PRDX6, ALAS1, ALAS2, ACO2, ACO1, DLAT, HIBCH, HSD17B7, ACOX3, ACOX1, HYKK